MNXR205095: reaction in the MetaNetX namespace

Reaction: (13Z)-eicosenoyl-CoA + sn-glycerol 3-phosphate = 1-Acylglycerol-3P-13-Eicose + CoA
Mass and charge balanced.
Compounds:
- (13Z)-eicosenoyl-CoA (MNXM146661; chebi:76563), C41H68N7O17P3S, charge -4, SMILES CCCCCC/C=C\CCCCCCCCCCCC(=O)SCCNC(=O)CCNC(=O)[C@H](O)C(C)(C)COP(=O)([O-])OP(=O)([O-])OC[C@H]1O[C@@H](N2C=NC3=C2N=CN=C3N)[C@H](O)[C@@H]1OP(=O)([O-])[O-]
- sn-glycerol 3-phosphate (MNXM66; chebi:57597), C3H7O6P, charge -2, SMILES O=P([O-])([O-])OC[C@H](O)CO
- 1-Acylglycerol-3P-13-Eicose (MNXM1560490; vmhM:M00447), C23H43O7P, charge -2, SMILES CCCCCCC=CCCCCCCCCCCCC(=O)OC[C@H](O)COP(=O)([O-])[O-]
- CoA (MNXM727276; chebi:57287), C21H32N7O16P3S, charge -4, SMILES CC(C)(COP(=O)([O-])OP(=O)([O-])OC[C@H]1O[C@@H](N2C=NC3=C2N=CN=C3N)[C@H](O)[C@@H]1OP(=O)([O-])[O-])[C@@H](O)C(=O)NCCC(=O)NCCS

The same reaction in each source database:
- VMH HMR_0508: Glycerol 3-phosphate + 13Z-Eicosenoyl Coenzyme A => Coenzyme A + 1-Acylglycerol-3P-13-Eicose
